Organism: Homo sapiens
Source: miRTarBase
Content: experimentally tested microRNA to target interactions; genes are those of the organism named

Weak evidence from HITS-CLIP, PMID 19536157 (2):
- KLK2 (kallikrein related peptidase 2)
- SYK (spleen associated tyrosine kinase)

Weak evidence from HITS-CLIP, PMID 23313552 (1):
- SPTBN2 (spectrin beta, non-erythrocytic 2)

Weak evidence from HITS-CLIP, PMID 23824327 (13):
ABHD17B ATG2A ATP8B3 DENND2C HS3ST1 LSM14A MED28 NOTCH2NLA RBM25 RBMS2 RCAN1 SSX5 ZNF562

Weak evidence from HITS-CLIP, PMID 24906430 (1):
FEM1A

Weak evidence from HITS-CLIP, PMID 27418678 (1):
HNRNPH1

Weak evidence from HITS-CLIP, PMID 28735896 (3):
MRNIP FBXW8 LGALS8

Weak evidence from PAR-CLIP, PMID 20371350 (3):
IGFBP5, SOX4, DNAJC8

Weak evidence from PAR-CLIP, PMID 21572407 (6):
- ERC1 (ELKS/RAB6-interacting/CAST family member 1)
- HOXA13 (homeobox A13)
- RAB23 (RAB23, member RAS oncogene family)
- RCC1 (regulator of chromosome condensation 1)
- SLC16A9 (solute carrier family 16 member 9)
- ZNF805 (zinc finger protein 805)

Weak evidence from PAR-CLIP, PMID 22012620 (8):
- ABCD2 (ATP binding cassette subfamily D member 2)
- ANKRD42 (ankyrin repeat domain 42)
- CERT1 (ceramide transporter 1)
- ESRP2 (epithelial splicing regulatory protein 2)
- HAT1 (histone acetyltransferase 1)
- JARID2 (jumonji and AT-rich interaction domain containing 2)
- KLRD1 (killer cell lectin like receptor D1)
- YWHAE (tyrosine 3-monooxygenase/tryptophan 5-monooxygenase activation protein epsilon)

Weak evidence from PAR-CLIP, PMID 22100165 (2):
- ANTXR2 (ANTXR cell adhesion molecule 2)
- HHLA2 (HHLA2 member of B7 family)

Weak evidence from PAR-CLIP, PMID 22291592 (1):
- SLC39A9 (solute carrier family 39 member 9)

Weak evidence from PAR-CLIP, PMID 23446348 (5):
ZNF551 MAPK1 PPP6R3 LDHA NAA15

Weak evidence from PAR-CLIP, PMID 23592263 (24):
AAR2, ALDH9A1, CCL22, DCAF7, DENND5B, FYTTD1, GRK2, KIAA0930, MYLK, NAA50, POMT2, RAB31, RNF217, SESN3, SFT2D2, SLC22A23, SP1, SPART, TACR3, TMEM184C, TMOD3, UBN2, WIPF2, ZFP36L1

Weak evidence from PAR-CLIP, PMID 24398324 (2):
- TP53INP1 (tumor protein p53 inducible nuclear protein 1)
- FZD6 (frizzled class receptor 6)

Weak evidence from PAR-CLIP, PMID 26701625 (7):
- EIF2S3 (eukaryotic translation initiation factor 2 subunit gamma)
- NHERF1 (NHERF family PDZ scaffold protein 1)
- PHLDA1 (pleckstrin homology like domain family A member 1)
- PPP2R1A (protein phosphatase 2 scaffold subunit Aalpha)
- SIN3A (SIN3 transcription regulator family member A)
- TOR2A (torsin family 2 member A)
- ZBTB37 (zinc finger and BTB domain containing 37)

Weak evidence from PAR-CLIP, PMID 27292025 (10):
MDH2, NUDT3, POGLUT3, MPRIP, MRPL57, ZNF154, VWC2, EEF2K, GALNT6, GDE1

microRNA: hsa-miR-5190
